Oncometabolites—A Link between Cancer Cells and Tumor Microenvironment
Oncometabolites—A Link between Cancer Cells and Tumor Microenvironment. Maksymilian Baryła, et al. Biology (Basel). 2022 Feb;11(2):270. PMC8869548, F3

Glutamine metabolism in the mitochondrion and malonate metabolism in the cytosol. The Figure shows glutamine metabolism, which eventually leads to the formation of lactate in the cytosol. This process is dependent on two groups of enzymes: mitochondrial and cytosolic. Inside the mitochondrion, glutamine is deaminated by GLS1 or GLS1 to glutamate and a waste product (ammonia). Then, glutamate is dehydrogenated by GLDH to α-ketoglutarate, which could be directly incorporated into the TCA cycle or indirectly incorporated after carboxylation to isocitrate. Some α-ketoglutarate in mitochondrion is converted to malonate. This molecule crosses the mitochondrial membrane and reaches the cytosolic space. Here, the last pathway step occurs: malate dehydrogenation by LDHA, leading to the formation of lactate. GLS1, GLS2—glutaminase 1, glutaminase 2; GLDH —glutamate dehydrogenase; LDHA—lactate dehydrogenase A; TCA—tricarboxylic acid.
